Regulon: DksA regulon
Organism: Escherichia coli K-12 MG1655
Source: RegulonDB 14.5
Regulator type: transcription factor
Targets: 151 genes (30 activated, 117 repressed, 4 both)
Site symmetry: inverted-repeat
The DksA protein binds directly to RNA polymerase, affecting transcript elongation and potentiating allosterically the effect of the alarmone ppGpp on transcription initiation Perederina A, Svetlov V, Vassylyeva MN, Tahirov TH, Yokoyama S, Artsimovitch I, Vassylyev DG,2004. Molodtsov V, Sineva E, Zhang L, Huang X, Cashel M, Ades SE, Murakami KS,2018. DksA binding to the RNA polymerase (RNAP) secondary channel interferes with the proper ribonucleotide positioning in the RNAP active site, decreasing open complex stability but only at promoters with intrinsically unstable open complexes, such as the ribosomal promoters Doniselli N, Rodriguez-Aliaga P, Amidani D, Bardales JA, Bustamante C, Guerra DG, Rivetti C,2015 DksA together with ppGpp is required for regulation of transcription of ribosomal RNA promoters Paul BJ,2004. DksA and ppGpp independently reduce transcription of the rrsBp1 promoter. The additions of both ppGpp and DksA have independent cumulative effects on transcription inhibition of the rrsBp1 promoter Doniselli N, Rodriguez-Aliaga P, Amidani D, Bardales JA, Bustamante C, Guerra DG, Rivetti C,2015 DksA is involved in translational regulation of RpoS Brown L,2002. dksA mutants have pleiotropic phenotypes. A null mutant is viable Kang PJ,1990.
Encoded by: dksA
Also called: MsmA; DksA
Active forms: DksA, DksA-ppGpp
Effectors that activate it: ppGpp

Regulated transcription units and genes:
- argI (promoter argIp, sigma70): argI, ornithine carbamoyltransferase ArgI
    activator when bound to ppGpp; weak evidence (assay of protein purified  to homogeneity; inferred from mutant phenotype). PMID 15899978
- livJ (promoter livJp, sigma70): livJ, branched chain amino acid/phenylalanine ABC transporter periplasmic binding protein
    activator when bound to ppGpp; weak evidence (assay of protein purified  to homogeneity; inferred from mutant phenotype). PMID 15899978, 22200485
- iraD (promoter iraDp1, sigma70): ytiC, protein YtiC; ytiD, protein YtiD; idlP, iraD leader peptide; iraD, anti-adaptor protein IraD
    repressor; weak evidence (gene expression analysis; inferred from mutant phenotype). PMID 19820090
- rrsA-ileT-alaT-rrlA-rrfA (promoter rrsAp1, sigma70): rrsA, 16S ribosomal RNA; ileT, tRNA-Ile(GAU); alaT, tRNA-Ala(UGC); rrlA, 23S ribosomal RNA; rrfA, 5S ribosomal RNA
    repressor; weak evidence (assay of protein purified  to homogeneity; gene expression analysis). PMID 15294157
    repressor when bound to ppGpp; weak evidence (assay of protein purified  to homogeneity; gene expression analysis; inferred from mutant phenotype). PMID 15294157
- rrsB-gltT-rrlB-rrfB (promoter rrsBp1, sigma70): rrsB, 16S ribosomal RNA; gltT, tRNA-Glu(UUC); rrlB, 23S ribosomal RNA; rrfB, 5S ribosomal RNA
    repressor; weak evidence (assay of protein purified  to homogeneity; gene expression analysis). PMID 15294157
    repressor when bound to ppGpp; weak evidence (assay of protein purified  to homogeneity; gene expression analysis; inferred from mutant phenotype; inferred from expression pattern; inferred from physical interaction). PMID 15294157, 23620295, 30321408
- rrsC-gltU-rrlC-rrfC (promoter rrsCp1, sigma70): rrsC, 16S ribosomal RNA; gltU, tRNA-Glu(UUC); rrlC, 23S ribosomal RNA; rrfC, 5S ribosomal RNA
    repressor; weak evidence (assay of protein purified  to homogeneity; gene expression analysis). PMID 15294157
    repressor when bound to ppGpp; weak evidence (assay of protein purified  to homogeneity; gene expression analysis; inferred from mutant phenotype). PMID 15294157
- rrsD-ileU-alaU-rrlD-rrfD-thrV-rrfF (promoter rrsDp1, sigma70): rrsD, 16S ribosomal RNA; ileU, tRNA-Ile(GAU); alaU, tRNA-Ala(UGC); rrlD, 23S ribosomal RNA; rrfD, 5S ribosomal RNA; thrV, tRNA-Thr(GGU); rrfF, 5S ribosomal RNA
    repressor; weak evidence (assay of protein purified  to homogeneity; gene expression analysis). PMID 15294157
    repressor when bound to ppGpp; weak evidence (assay of protein purified  to homogeneity; gene expression analysis; inferred from mutant phenotype). PMID 15294157
- rrsE-gltV-rrlE-rrfE (promoter rrsEp1, sigma70): rrsE, 16S ribosomal RNA; gltV, tRNA-Glu(UUC); rrlE, 23S ribosomal RNA; rrfE, 5S ribosomal RNA
    repressor; weak evidence (assay of protein purified  to homogeneity; gene expression analysis). PMID 15294157
    repressor when bound to ppGpp; weak evidence (assay of protein purified  to homogeneity; gene expression analysis; inferred from mutant phenotype). PMID 15294157
- rrsG-gltW-rrlG-rrfG (promoter rrsGp1, sigma70): rrsG, 16S ribosomal RNA; gltW, tRNA-Glu(UUC); rrlG, 23S ribosomal RNA; rrfG, 5S ribosomal RNA
    repressor; weak evidence (assay of protein purified  to homogeneity; gene expression analysis). PMID 15294157
    repressor when bound to ppGpp; weak evidence (assay of protein purified  to homogeneity; gene expression analysis; inferred from mutant phenotype). PMID 15294157
- rrsH-ileV-alaV-rrlH-rrfH (promoter rrsHp1, sigma70): rrsH, 16S ribosomal RNA; ileV, tRNA-Ile(GAU); alaV, tRNA-Ala(UGC); rrlH, 23S ribosomal RNA; rrfH, 5S ribosomal RNA
    repressor; weak evidence (assay of protein purified  to homogeneity; gene expression analysis). PMID 15294157
    repressor when bound to ppGpp; weak evidence (assay of protein purified  to homogeneity; gene expression analysis; inferred from mutant phenotype). PMID 15294157
- rplNXE-rpsNH-rplFR-rpsE-rpmD-rplO-secY-rpmJ (promoter rplNp): rplN, 50S ribosomal subunit protein L14; rplX, 50S ribosomal subunit protein L24; rplE, 50S ribosomal subunit protein L5; rpsN, 30S ribosomal subunit protein S14; rpsH, 30S ribosomal subunit protein S8; rplF, 50S ribosomal subunit protein L6; rplR, 50S ribosomal subunit protein L18; rpsE, 30S ribosomal subunit protein S5; rpmD, 50S ribosomal subunit protein L30; rplO, 50S ribosomal subunit protein L15; secY, Sec translocon subunit SecY; rpmJ, 50S ribosomal subunit protein L36
    repressor when bound to ppGpp; weak evidence (assay of protein purified  to homogeneity; gene expression analysis; inferred from mutant phenotype). PMID 21402902
- dusB-fis (promoter dusBp, sigma70): dusB, tRNA-dihydrouridine synthase B; fis, DNA-binding transcriptional dual regulator Fis
    repressor when bound to ppGpp; weak evidence (assay of protein purified  to homogeneity; gene expression analysis; inferred from mutant phenotype). PMID 16885445
- pcnB-folk (promoter pcnBp4, sigma38): pcnB, poly(A) polymerase I; folK, 2-amino-4-hydroxy-6-hydroxymethyldihydropteridine diphosphokinase
    repressor when bound to ppGpp; weak evidence (gene expression analysis). PMID 20700605
- dksA-yadB (promoter dksAp2, sigma70): dksA, RNA polymerase-binding transcription factor DksA; gluQ, glutamyl-Q tRNAAsp synthetase
    repressor when bound to ppGpp; weak evidence (assay of protein purified  to homogeneity; gene expression analysis; inferred from mutant phenotype). PMID 21496125
    repressor; weak evidence (gene expression analysis; assay of protein purified  to homogeneity; inferred from mutant phenotype). PMID 21488981, 21496125
- rpsJ-rplCDWB-rpsS-rplV-rpsC-rplP-rpmC-rpsQ (promoter rpsJp, sigma70): rpsJ, 30S ribosomal subunit protein S10; rplC, 50S ribosomal subunit protein L3; rplD, 50S ribosomal subunit protein L4; rplW, 50S ribosomal subunit protein L23; rplB, 50S ribosomal subunit protein L2; rpsS, 30S ribosomal subunit protein S19; rplV, 50S ribosomal subunit protein L22; rpsC, 30S ribosomal subunit protein S3; rplP, 50S ribosomal subunit protein L16; rpmC, 50S ribosomal subunit protein L29; rpsQ, 30S ribosomal subunit protein S17
    repressor when bound to ppGpp; weak evidence (assay of protein purified  to homogeneity; gene expression analysis; inferred from mutant phenotype). PMID 21402902
- rplKAJL-rpoBC (promoter rplKp): rplK, 50S ribosomal subunit protein L11; rplA, 50S ribosomal subunit protein L1; rplJ, 50S ribosomal subunit protein L10; rplL, 50S ribosomal subunit protein L12; rpoB, RNA polymerase subunit β; rpoC, RNA polymerase subunit β'
    repressor when bound to ppGpp; weak evidence (assay of protein purified  to homogeneity; gene expression analysis; inferred from mutant phenotype). PMID 21402902
- rpsMKD-rpoA-rplQ (promoter rpsMp2, sigma70): rpsM, 30S ribosomal subunit protein S13; rpsK, 30S ribosomal subunit protein S11; rpsD, 30S ribosomal subunit protein S4; rpoA, RNA polymerase subunit α; rplQ, 50S ribosomal subunit protein L17
    repressor when bound to ppGpp; weak evidence (assay of protein purified  to homogeneity; gene expression analysis; inferred from mutant phenotype). PMID 21402902
- rpsLG-fusA-tufA (promoter rpsLp): rpsL, 30S ribosomal subunit protein S12; rpsG, 30S ribosomal subunit protein S7; fusA, elongation factor G; tufA, translation elongation factor Tu 1
    repressor when bound to ppGpp; weak evidence (assay of protein purified  to homogeneity; gene expression analysis; inferred from mutant phenotype). PMID 21402902
- rpsA-ihfB (promoter rpsAp1, sigma70): rpsA, 30S ribosomal subunit protein S1; ihfB, integration host factor subunit β
    repressor when bound to ppGpp; weak evidence (assay of protein purified  to homogeneity; gene expression analysis; inferred from mutant phenotype). PMID 21402902
- rpsA-ihfB (promoter rpsAp3, sigma70): rpsA, 30S ribosomal subunit protein S1; ihfB, integration host factor subunit β
    repressor when bound to ppGpp; weak evidence (assay of protein purified  to homogeneity; gene expression analysis; inferred from mutant phenotype). PMID 21402902
- rpsP-rimM-trmD-rplS (promoter rpsPp, sigma70): rpsP, 30S ribosomal subunit protein S16; rimM, ribosome maturation factor RimM; trmD, tRNA m1G37 methyltransferase; rplS, 50S ribosomal subunit protein L19
    repressor when bound to ppGpp; weak evidence (assay of protein purified  to homogeneity; gene expression analysis; inferred from mutant phenotype). PMID 21402902
- rpsT (promoter rpsTp1): rpsT, 30S ribosomal subunit protein S20
    repressor when bound to ppGpp; weak evidence (assay of protein purified  to homogeneity; gene expression analysis; inferred from mutant phenotype). PMID 21402902
- rpsT (promoter rpsTp2): rpsT, 30S ribosomal subunit protein S20
    repressor when bound to ppGpp; weak evidence (assay of protein purified  to homogeneity; gene expression analysis; inferred from mutant phenotype). PMID 21402902
- thrS-infC-rpmI-rplT-pheMST-ihfA (promoter thrSp): thrS, threonine—tRNA ligase; infC, translation initiation factor IF-3; rpmI, 50S ribosomal subunit protein L35; rplT, 50S ribosomal subunit protein L20; pheM, pheST-ihfA operon leader peptide; pheS, phenylalanine—tRNA ligase; pheT, phenylalanine—tRNA ligase subunit β; ihfA, integration host factor subunit α
    repressor when bound to ppGpp; weak evidence (assay of protein purified  to homogeneity; gene expression analysis; inferred from mutant phenotype). PMID 21402902
- infC (promoter infCp1): infC, translation initiation factor IF-3
    repressor when bound to ppGpp; weak evidence (assay of protein purified  to homogeneity; gene expression analysis; inferred from mutant phenotype). PMID 21402902
- infC-rpmI-rplT (promoter infCp2, sigma70): infC, translation initiation factor IF-3; rpmI, 50S ribosomal subunit protein L35; rplT, 50S ribosomal subunit protein L20
    repressor when bound to ppGpp; weak evidence (assay of protein purified  to homogeneity; gene expression analysis; inferred from mutant phenotype). PMID 21402902
- rpmI-rplT (promoter rpmIp, sigma70): rpmI, 50S ribosomal subunit protein L35; rplT, 50S ribosomal subunit protein L20
    repressor when bound to ppGpp; weak evidence (assay of protein purified  to homogeneity; gene expression analysis; inferred from mutant phenotype). PMID 21402902
- rpoZ-spoT-trmH-recG (promoter rpoZp, sigma70): rpoZ, RNA polymerase subunit ω; spoT, bifunctional (p)ppGpp synthase/hydrolase SpoT; trmH, tRNA (Gm18) 2'-O-methyltransferase; recG, ATP-dependent DNA helicase RecG
    repressor when bound to ppGpp; weak evidence (assay of protein purified  to homogeneity; gene expression analysis; inferred from mutant phenotype). PMID 21402902
- rplJL-rpoBC (promoter rplJp): rplJ, 50S ribosomal subunit protein L10; rplL, 50S ribosomal subunit protein L12; rpoB, RNA polymerase subunit β; rpoC, RNA polymerase subunit β'
    repressor when bound to ppGpp; weak evidence (assay of protein purified  to homogeneity; gene expression analysis; inferred from mutant phenotype). PMID 21402902
- rpsU-dnaG-rpoD (promoter rpsUp2, sigma70): rpsU, 30S ribosomal subunit protein S21; dnaG, DNA primase; rpoD, RNA polymerase sigma factor RpoD
    repressor when bound to ppGpp; weak evidence (assay of protein purified  to homogeneity; gene expression analysis; inferred from mutant phenotype). PMID 21402902
- thrL (promoter thrLp, sigma70): thrL, thr operon leader peptide
    activator when bound to ppGpp; weak evidence (assay of protein purified  to homogeneity; inferred from expression pattern). PMID 22200485, 23620295
- hisL (promoter hisLp): hisL, his operon leader peptide
    activator when bound to ppGpp; weak evidence (inferred from direct assay). PMID 22200485
- fabHDG (promoter fabHp): fabH, 3-oxoacyl-[acyl carrier protein] synthase 3; fabD, [acyl-carrier-protein] S-malonyltransferase; fabG, 3-oxoacyl-[acyl-carrier-protein] reductase FabG
    repressor when bound to ppGpp; weak evidence (gene expression analysis). PMID 23772072, 8649995
- fadR (promoter fadRp1, sigma70): fadR, DNA-binding transcriptional dual regulator FadR
    repressor when bound to ppGpp; weak evidence (gene expression analysis). PMID 23772072
- None (promoter rplVp, sigma70): rplY, 50S ribosomal subunit protein L25
    repressor when bound to ppGpp; weak evidence (gene expression analysis). PMID 25749694
- rplM-rpsI (promoter rplMp): rplM, 50S ribosomal subunit protein L13; rpsI, 30S ribosomal subunit protein S9
    repressor when bound to ppGpp; weak evidence (gene expression analysis). PMID 27381917
- rpmBG-mutM (promoter rpmBp): rpmB, 50S ribosomal subunit protein L28; rpmG, 50S ribosomal subunit protein L33; mutM, DNA-formamidopyrimidine glycosylase
    repressor when bound to ppGpp; weak evidence (gene expression analysis). PMID 27381917
- rplU-rpmA-yhbE-obgE (promoter rplUp, sigma70): rplU, 50S ribosomal subunit protein L21; rpmA, 50S ribosomal subunit protein L27; yhbE, putative transporter YhbE; obgE, GTPase ObgE
    repressor when bound to ppGpp; weak evidence (gene expression analysis). PMID 27381917
- fimB (promoter fimBp2): fimB, Type 1 fimbriae regulatory protein FimB
    activator; weak evidence (assay of protein purified  to homogeneity; gene expression analysis). PMID 18284577
    activator when bound to ppGpp; strong evidence (binding of purified proteins; gene expression analysis). PMID 18284577
- csrB: csrB, small regulatory RNA CsrB
    activator; strong evidence (gene expression analysis; binding of purified proteins). PMID 21488981, 26673755
    activator when bound to ppGpp; strong evidence (binding of purified proteins; gene expression analysis). PMID 26673755
- csrC: csrC, small regulatory RNA CsrC
    activator; strong evidence (gene expression analysis; binding of purified proteins). PMID 21488981, 26673755
    activator when bound to ppGpp; strong evidence (binding of purified proteins; gene expression analysis). PMID 26673755
- rseABC (promoter rseAp3, sigma24): rseA, anti-sigma-E factor RseA; rseB, anti-sigma factor stabilizing protein RseB; rseC, regulatory protein RseC
    activator; strong evidence (binding of purified proteins; inferred from expression pattern). PMID 18086212
    activator when bound to ppGpp; strong evidence (binding of purified proteins; inferred from expression pattern). PMID 18086212
- rybB (promoter rybBp, sigma24): rybB, small regulatory RNA RybB
    activator; strong evidence (binding of purified proteins; inferred from expression pattern). PMID 18086212
    activator when bound to ppGpp; strong evidence (binding of purified proteins; inferred from expression pattern). PMID 18086212
- talA-tktB: talA, transaldolase A; tktB, transketolase 2
    activator; weak evidence (gene expression analysis). PMID 18532980
- csrA: csrA, carbon storage regulator
    activator; weak evidence (gene expression analysis). PMID 21488981
- argX-hisR-leuT-proM (promoter argXp, sigma70): argX, tRNA-Arg(CCG); hisR, tRNA-His(GUG); leuT, tRNA-Leu(CAG); proM, tRNA-Pro(UGG)
    activator; weak evidence (inferred from direct assay). PMID 27915292
    repressor when bound to ppGpp; weak evidence (inferred from direct assay). PMID 27915292
- iraP (promoter iraPp1, sigma70): iraP, anti-adaptor protein IraP
    activator when bound to ppGpp; weak evidence (gene expression analysis; assay of protein purified  to homogeneity). PMID 17640895, 27237053, 29061665
- dsrA (promoter dsrAp, sigma70): dsrA, small regulatory RNA DsrA
    activator when bound to ppGpp; weak evidence (assay of protein purified  to homogeneity; gene expression analysis). PMID 29061665
- rpoS (promoter rpoSp1): rpoS, RNA polymerase sigma factor RpoS
    activator when bound to ppGpp; weak evidence (gene expression analysis). PMID 24946009
- rpoE-rseABC (promoter rpoEp2a, sigma70): rpoE, RNA polymerase sigma factor RpoE; rseA, anti-sigma-E factor RseA; rseB, anti-sigma factor stabilizing protein RseB; rseC, regulatory protein RseC
    activator; weak evidence (gene expression analysis). PMID 24946009
    activator when bound to ppGpp; weak evidence (gene expression analysis). PMID 24946009
- sgrR-sroA-thiBPQ (promoter sgrRp, sigma70): sgrR, DNA-binding transcriptional dual regulator SgrR; sroA, small RNA SroA; thiB, thiamine ABC transporter periplasmic binding protein; thiP, thiamine ABC transporter membrane subunit; thiQ, thiamine ABC transporter ATP binding subunit
    activator; weak evidence (gene expression analysis). PMID 28986375
- hmp: hmp, nitric oxide dioxygenase
    activator; weak evidence (inferred from expression pattern). PMID 30366060
- rrsA-ileT-alaT-rrlA-rrfA (promoter rrsAp, sigma32): rrsA, 16S ribosomal RNA; ileT, tRNA-Ile(GAU); alaT, tRNA-Ala(UGC); rrlA, 23S ribosomal RNA; rrfA, 5S ribosomal RNA
    repressor when bound to ppGpp; weak evidence (assay of protein purified  to homogeneity; gene expression analysis; inferred from mutant phenotype). PMID 15294157
    repressor; weak evidence (assay of protein purified  to homogeneity; gene expression analysis). PMID 15294157
- sgrST-setA (promoter sgrSp2, sigma38): sgrS, small regulatory RNA SgrS; sgrT, PtsG glucose transporter inhibitor; setA, sugar exporter SetA
    activator; weak evidence (gene expression analysis). PMID 28986375
- rrsG-gltW-rrlG-rrfG (promoter rrsGp, sigma32): rrsG, 16S ribosomal RNA; gltW, tRNA-Glu(UUC); rrlG, 23S ribosomal RNA; rrfG, 5S ribosomal RNA
    repressor when bound to ppGpp; weak evidence (assay of protein purified  to homogeneity; gene expression analysis; inferred from mutant phenotype). PMID 15294157
    repressor; weak evidence (assay of protein purified  to homogeneity; gene expression analysis). PMID 15294157
- rrsC-gltU-rrlC-rrfC (promoter rrsCp, sigma32): rrsC, 16S ribosomal RNA; gltU, tRNA-Glu(UUC); rrlC, 23S ribosomal RNA; rrfC, 5S ribosomal RNA
    repressor when bound to ppGpp; weak evidence (assay of protein purified  to homogeneity; gene expression analysis; inferred from mutant phenotype). PMID 15294157
    repressor; weak evidence (assay of protein purified  to homogeneity; gene expression analysis). PMID 15294157
- iraD (promoter idlPp, sigma70): idlP, iraD leader peptide; iraD, anti-adaptor protein IraD
    repressor; weak evidence (gene expression analysis; inferred from mutant phenotype). PMID 19820090
- rrsD-ileU-alaU-rrlD-rrfD-thrV-rrfF (promoter rrsDp, sigma32): rrsD, 16S ribosomal RNA; ileU, tRNA-Ile(GAU); alaU, tRNA-Ala(UGC); rrlD, 23S ribosomal RNA; rrfD, 5S ribosomal RNA; thrV, tRNA-Thr(GGU); rrfF, 5S ribosomal RNA
    repressor when bound to ppGpp; weak evidence (assay of protein purified  to homogeneity; gene expression analysis; inferred from mutant phenotype). PMID 15294157
    repressor; weak evidence (assay of protein purified  to homogeneity; gene expression analysis). PMID 15294157
- pcnB-folK (promoter pcnBp, sigma38): pcnB, poly(A) polymerase I; folK, 2-amino-4-hydroxy-6-hydroxymethyldihydropteridine diphosphokinase
    repressor when bound to ppGpp; weak evidence (assay of protein purified  to homogeneity; gene expression analysis). PMID 20700605
- rrsH-ileV-alaV-rrlH-rrfH (promoter rrsHp, sigma32): rrsH, 16S ribosomal RNA; ileV, tRNA-Ile(GAU); alaV, tRNA-Ala(UGC); rrlH, 23S ribosomal RNA; rrfH, 5S ribosomal RNA
    repressor when bound to ppGpp; weak evidence (assay of protein purified  to homogeneity; gene expression analysis; inferred from mutant phenotype). PMID 15294157
    repressor; weak evidence (assay of protein purified  to homogeneity; gene expression analysis). PMID 15294157
- rrsB-gltT-rrlB-rrfB (promoter rrsBp, sigma32): rrsB, 16S ribosomal RNA; gltT, tRNA-Glu(UUC); rrlB, 23S ribosomal RNA; rrfB, 5S ribosomal RNA
    repressor when bound to ppGpp; weak evidence (assay of protein purified  to homogeneity; gene expression analysis; inferred from mutant phenotype; inferred from expression pattern; inferred from physical interaction). PMID 15294157, 23620295, 30321408
    repressor; weak evidence (assay of protein purified  to homogeneity; gene expression analysis). PMID 15294157
- rrsE-gltV-rrlE-rrfE (promoter rrsEp3, sigma32): rrsE, 16S ribosomal RNA; gltV, tRNA-Glu(UUC); rrlE, 23S ribosomal RNA; rrfE, 5S ribosomal RNA
    repressor when bound to ppGpp; weak evidence (assay of protein purified  to homogeneity; gene expression analysis; inferred from mutant phenotype). PMID 15294157
    repressor; weak evidence (assay of protein purified  to homogeneity; gene expression analysis). PMID 15294157
- rpoE-rseABC (promoter rpoEp, sigma24): rpoE, RNA polymerase sigma factor RpoE; rseA, anti-sigma-E factor RseA; rseB, anti-sigma factor stabilizing protein RseB; rseC, regulatory protein RseC
    activator when bound to ppGpp; weak evidence (gene expression analysis). PMID 24946009
    activator; weak evidence (gene expression analysis). PMID 24946009
- isrC-flu (promoter flup, sigma70): isrC, CP4-44 prophage; small RNA IsrC; flu, CP4-44 prophage; self recognizing antigen 43 (Ag43) autotransporter
    activator; weak evidence (gene expression analysis). PMID 32548953
- hlyE (promoter hlyEp): hlyE, hemolysin E
    activator when bound to ppGpp; weak evidence (gene expression analysis). PMID 32849447
